Automatic matches of the figure's words to Homo sapiens gene names (unchecked): SMAD7, SMAD2, SMAD3, UNK

Caption: The major components of the TGF-ß signaling pathway in normal fibroblasts. TGF-ß secreted from a variety of cell types is sequestered within the ECM in a biologically inactive form. Activation of latent TGF-ß is catalyzed by αvß6 integrin. Activated TGF-ß binds to the TßR1-TßR2 complex of transmembrance serine/threonine kinases. Smad2/3 are recruited to TßR1 by SARA. Phosphorylated Smad2/3 forms a complex with Smad4 and translocates into the nucleus, where it binds to SBE sequences of TGF-ß-responsive target genes. Cofactors such as p300 are recruited to the SBE-Smad complex and transcription is activated. Smad7 is an endogenous physiologic inhibitor of Smad signaling. Excessive TGF-ß production or activation, or deregulated intracellular Smad signal transduction, result in collagen overproduction and fibrosis.
Paper: ANTI-TGF-ß THERAPY IN FIBROSIS: RECENT PROGRESS AND IMPLICATIONS FOR SYSTEMIC SCLEROSIS. John Varga, et al. Curr Opin Rheumatol. ;20(6):720-728. PMC4541793, F1
Pathway figure: ANTI-TGF-ß THERAPY IN FIBROSIS: RECENT PROGRESS AND IMPLICATIONS FOR SYSTEMIC SCLEROSIS
